Relations of Homo sapiens MIR7161 in Comparative Toxicogenomics Database, through Pathway Commons

MIR7161 is affected by benzo[a]pyrene [PMID 30157460].